# CDC27
Type: protein
Organism: Homo sapiens
Identifier: P30260
Protein name: Cell division cycle protein 27 homolog

Curated causal relations that act on it:
- CDK1 (Cyclin-dependent kinase 1) up-regulates CDC27 by phosphorylation at Thr446 (EGKISTItPQIQAFN), Ser426 (TQPNINDsLEITKLD).
  Evidence (PMID 14657031; Homo sapiens): Apc activation is thought to depend on apc phosphorylation and cdc20 binding. We have identified 43 phospho_sites on apc of which at least 34 are mitosis specific. Of these, 32 sites are clustered in parts of apc1 and the tetratricopeptide repeat (tpr) subunits cdc27, cdc16, cdc23 and apc7. In vitro, at least 15 of the mitotic phospho_sites can be generated by cyclin_dependent kinase 1 (cdk1), and 3 by polo_like kinase 1 (plk1). Apc phosphorylation by cdk1, but not by plk1, is sufficient for increased cdc20 binding and apc activation
- CSNK2A1 (Casein kinase II subunit alpha) up-regulates CDC27 by phosphorylation at Ser154 (FLWSPFEsLCEIGEK).
  Evidence (PMID 21209074; Homo sapiens): We report here that phosphorylation of cdc27, a core subunit of apc, in response to tgf- signaling can facilitate the activation of apc.we have demonstrated that casein kinase ii (ckii) is involved in the phosphorylation of cdc27 in response to tgf- signaling.
- AMPK (complex: PRKAB2, PRKAG1, PRKAA2, PRKAA1, PRKAG3, PRKAG2, PRKAB1) acts, with unknown effect, on CDC27 by phosphorylation at Ser379 (NALPRRSsRLFTSDS).
  Evidence (PMID 22137581; Homo sapiens): Using this approach for ppp1r12c, baiap2, and cdc27, we found that mutation of a single serine to alanine (s452, s366, and s379, respectively) resulted in an almost complete loss of ampk phosphorylation in these proteins
- PRKAA2 (5'-AMP-activated protein kinase catalytic subunit alpha-2) acts, with unknown effect, on CDC27 by phosphorylation at Ser379 (NALPRRSsRLFTSDS); acting in AMPK.
  Evidence (PMID 22137581; Homo sapiens): Using this approach for ppp1r12c, baiap2, and cdc27, we found that mutation of a single serine to alanine (s452, s366, and s379, respectively) resulted in an almost complete loss of ampk phosphorylation in these proteins